# Methylsulfomycin I
KEGG compound C15741

Properties:
* Formula: C55H54N16O16S2
* Exact mass: 1258.3345
* Mol weight: 1259.25
* Organism: Streptomyces sp. HIL Y-9420704

Cross-references:
* PubChem: 47205067
* ChEBI: 80069
* KNApSAcK: C00049733
* NIKKAJI: J1.212.970J
